Relations of Homo sapiens PPP1R14C in Comparative Toxicogenomics Database, through Pathway Commons
Pathway Commons computed the links between genes from records about chemicals. Many just mean that two genes share a chemical or a treatment in the cited papers.

PPP1R14C has its expression controlled by NOG [PMID 27188386].
PPP1R14C is affected by 17beta-estradiol [PMID 20660070]; 2,2',5,5'-tetrachlorobiphenyl [PMID 36804509]; 5-aza-2'-deoxycytidine [PMID 18803327]; Arsenic [PMID 25304211]; CGP 52608 [PMID 28238834]; FR900359 [PMID 37730182]; Lactic Acid [PMID 30851411]; N(alpha)-methyl-L-tryptophan [PMID 31054353]; aflatoxin B1 [PMID 20106945, 22100608, 27153756, 30157460]; benzo[a]pyrene [PMID 20064835, 20106945, 22228805, 26001963, 30453624, 32234424]; benzo[e]pyrene [PMID 30157460]; beta-naphthoflavone [PMID 32858204]; bisphenol A [PMID 29718440, 30951980]; cadmium atom [PMID 24376830]; calcitriol [PMID 21592394, 26485663]; cyclosporin A [PMID 27989131]; dorsomorphin [PMID 27188386]; doxorubicin [PMID 29803840]; ethanol [PMID 29432896]; genistein [PMID 18847459]; isobutanol [PMID 29432896]; lithium chloride [PMID 23527032]; methapyrilene [PMID 30157460]; methylmercury chloride [PMID 34089799]; paracetamol [PMID 29067470].
PPP1R14C is affected by phenobarbital [PMID 19084549]; progesterone [PMID 20660070]; temozolomide [PMID 31758290]; testosterone [PMID 21592394]; trichostatin A [PMID 18803327, 24935251]; triclosan [PMID 30510588]; valproic acid [PMID 23179753, 24383497, 24935251, 25979313, 26272509, 27188386 and 2 more].
PPP1R14C is in a complex with RORA.